Organism: Mycoplasmoides genitalium (strain ATCC 33530 / DSM 19775 / NCTC 10195 / G37) (Mycoplasma genitalium)

Sub-pathway: L-seryl-tRNA(Sec) from L-serine and tRNA(Sec)
Step 1 of 1: Serine--tRNA ligase, gene serS (MG005), UniProt P47251, EC 6.1.1.11
  tRNA(Ser) + L-serine + ATP = L-seryl-tRNA(Ser) + AMP + diphosphate + H(+) [RHEA:12292]
  tRNA(Sec) + L-serine + ATP = L-seryl-tRNA(Sec) + AMP + diphosphate + H(+) [RHEA:42580]
  Location: Cytoplasm
  Evidence for the pathway: by sequence model

Pathway: selenocysteinyl-tRNA(Sec) biosynthesis (aminoacyl-trna biosynthesis) in Mycoplasmoides genitalium (strain ATCC 33530 / DSM 19775 / NCTC 10195 / G37) (Mycoplasma genitalium).
